Alternate carbon metabolism in Lactococcus lactis
Subsystem of Koduru2022 - Lactococcus lactis subsp. cremoris MG1363 (BioModels MODEL2210190011), a genome-scale metabolic model of Lactococcus lactis. It holds 53 reactions and 51 genes.

reaction | equation | compartment | EC | gene rule | PMID
acetylornithine transaminase | N2 Acetyl L ornithine + 2_Oxoglutarate ⇌ N Acetyl L glutamate 5 semialdehyde + L_Glutamate | cytosol | 2.6.1.11 | COBRAProtein29 | -
methionyl aminopeptidase | Gly glu L + H2O ⇌ L_Glutamate + Glycine | cytosol | 3.4.11.18 | COBRAProtein512 | -
methionyl aminopeptidase | Gly asp L + H2O ⇌ L_Aspartate + Glycine | cytosol | 3.4.11.18 | COBRAProtein512 | -
chitinase intracellular | Chtn c + H2O → N Acetyl D glucosamine | cytosol | - | COBRAProtein130 | -
chitobiose N-acetylglucosaminohydrolase | chitobiose + H2O ⇌ 2 N Acetyl D glucosamine | cytosol | - | COBRAProtein571 | -
N-acetylglucosamine kinase | N Acetyl D glucosamine + ATP → N Acetyl D glucosamine 6 phosphate + ADP + H | cytosol | 2.7.1.59 | COBRAProtein584 | -
N acetylglucosamine 6 phosphate deacetylase | N Acetyl D glucosamine 6 phosphate + H2O → Acetate + D Glucosamine 6 phosphate | cytosol | 3.5.1.25 | COBRAProtein54 | -
glucosamine 6 phosphate deaminase | D Glucosamine 6 phosphate + H2O → D Fructose 6 phosphate + Ammonium | cytosol | 3.5.99.6 | COBRAProtein238 | -
glutamine fructose 6 phosphate transaminase | D Fructose 6 phosphate + L_Glutamine → D Glucosamine 6 phosphate + L_Glutamate | cytosol | 2.6.1.16 | COBRAProtein252 | -
phosphoglucosamine mutase | D Glucosamine 1 phosphate ⇌ D Glucosamine 6 phosphate | cytosol | 5.4.2.10 | COBRAProtein413 | -
mannitol 1 phosphate 5 dehydrogenase | D Mannitol 1 phosphate + NAD+ ⇌ D Fructose 6 phosphate + H + Nicotinamide adenine dinucleotide reduced | cytosol | 1.1.1.17 | COBRAProtein343 | -
mannose 6 phosphate isomerase | D Mannose 6 phosphate ⇌ D Fructose 6 phosphate | cytosol | 5.3.1.8 | COBRAProtein353 | -
N-acetylmuramic acid 6-phosphate etherase | N-Acetylmuramic acid 6-phosphate + H2O ⇌ N Acetyl D glucosamine 6 phosphate + 2 H + D-Lactate | cytosol | 4.2.1.126 | COBRAProtein584 | -
deoxyribose phosphate aldolase | 2 Deoxy D ribose 5 phosphate → Acetaldehyde + Glyceraldehyde 3 phosphate | cytosol | 4.1.2.4 | COBRAProtein200 | -
glucosamine 1 phosphate N acetyltransferase | Acetyl_CoA + D Glucosamine 1 phosphate → N Acetyl D glucosamine 1 phosphate + Coenzyme_A + H | cytosol | 2.3.1.157 | COBRAProtein232 | -
UDP N acetylglucosamine diphosphorylase | N Acetyl D glucosamine 1 phosphate + H + UTP → Diphosphate + UDP N acetyl D glucosamine | cytosol | 2.7.7.23 | COBRAProtein232 | -
D-galactose 1-epimerase | UDP N acetyl D glucosamine ⇌ UDP-N-acetyl-D-mannosamine | cytosol | 5.1.3.14 | COBRAProtein553 or COBRAProtein555 or COBRAProtein556 | -
UDP N acetyl D glucosamine 4 epimerase | UDP N acetyl D glucosamine ⇌ UDP-N-acetyl-D-galactosamine | cytosol | 5.1.3.2, 5.1.3.7 | COBRAProtein556 | -
galactose 1 phosphate uridylyltransferase | alpha D Galactose 1 phosphate + H + UTP ⇌ Diphosphate + UDPgalactose | cytosol | 2.7.7.10 | COBRAProtein243 or COBRAProtein242 | -
UDPglucose 4 epimerase | UDPglucose ⇌ UDPgalactose | cytosol | 5.1.3.2 | COBRAProtein553 or COBRAProtein555 or COBRAProtein556 or COBRAProtein552 or COBRAProtein554 | -
UDPgalactopyranose mutase | UDPgalactose → UDP D galacto 1 4 furanose | cytosol | 5.4.99.9 | COBRAProtein557 | -
UDPglucose--hexose-1-phosphate uridylyltransferase | alpha D Galactose 1 phosphate + UDPglucose ⇌ D Glucose 1 phosphate + UDPgalactose | cytosol | 2.7.7.12 | COBRAProtein243 or COBRAProtein243 | -
UTP glucose 1 phosphate uridylyltransferase | D Glucose 1 phosphate + H + UTP ⇌ Diphosphate + UDPglucose | cytosol | 2.7.7.9 | COBRAProtein244 | -
glucuronate isomerase D glucuronate | D_Glucuronate ⇌ D_Fructuronate | cytosol | 5.3.1.12 | COBRAProtein296 | -
Mannonate oxidoreductase | D_Mannonate + NAD+ ⇌ D_Fructuronate + H + Nicotinamide adenine dinucleotide reduced | cytosol | 1.1.1.57 | COBRAProtein354 | -
glucuronate isomerase D galacturonate | D_Galacturonate ⇌ D_Tagaturonate | cytosol | 5.3.1.12 | COBRAProtein296 | -
lactase | H2O + Lactose → D_Galactose + D-Glucose | cytosol | 3.2.1.23 | COBRAProtein332 | -
maltose O acetyltransferase | Acetyl_CoA + Maltose → Acetyl_maltose + Coenzyme_A | cytosol | 2.3.1.79 | COBRAProtein348 or COBRAProtein349 | -
Phosphofructokinase | ATP + D Tagatose 6 phosphate → ADP + H + D Tagatose 1 6 biphosphate | cytosol | 2.7.1.11 | COBRAProtein210 | -
phosphopentomutase | alpha D Ribose 1 phosphate ⇌ alpha D Ribose 5 phosphate | cytosol | 5.4.2.7 | COBRAProtein456 | -
UDP N acetylenolpyruvoylglucosamine reductase | H + Nicotinamide adenine dinucleotide phosphate reduced + UDP N acetyl 3 O 1 carboxyvinyl D glucosamine → NADP+ + UDP N acetylmuramate | cytosol | 1.1.1.158 | COBRAProtein547 | -
alpha-xylosidase YicI | H2O + xyloside → D-Xylose | cytosol | 3.2.1.177 | COBRAProtein578 | -
xylose isomerase | D-Xylose ⇌ D-Xylulose | cytosol | 5.3.1.5 | COBRAProtein240 | -
xylulokinase | ATP + D-Xylulose → ADP + H + D-Xylulose 5-phosphate | cytosol | 2.7.1.17 | COBRAProtein286 | -
alpha-L-arabinan arabinofuranohydrolase | arabinan complex (Mtb) + H2O → 2 L-Arabinose | cytosol | 3.2.1.55 | COBRAProtein579 | -
L Arabitol NADP 1 oxidoreductase | L-Arabinose + H + Nicotinamide adenine dinucleotide phosphate reduced ⇌ L Arabinitol + NADP+ | cytosol | 1.1.1.21 | COBRAProtein610 | -
L-iditol 2-dehydrogenase | L-Iditol + NAD+ ⇌ H + Nicotinamide adenine dinucleotide reduced + L-Sorbose | cytosol | 1.1.1.14 | COBRAProtein116 | -
D-sorbitol dehydrogenase | NAD+ + D-Sorbitol → D_Fructose + H + Nicotinamide adenine dinucleotide reduced | cytosol | 1.1.1.14 | COBRAProtein116 | -
fructokinase | ATP + D_Fructose → ADP + D Fructose 6 phosphate + H | cytosol | 2.7.1.1 | COBRAProtein225 | -
Mannitol dehydrogenase | D_Fructose + H + Nicotinamide adenine dinucleotide reduced → D-Mannitol + NAD+ | cytosol | - | COBRAProtein116 | -
L-sorbitol dehydrogenase (L-sorbose-producing) | NAD+ + L-Sorbitol → H + Nicotinamide adenine dinucleotide reduced + L-Sorbose | cytosol | 1.1.1.14 | COBRAProtein116 | -
chitinase, extracellular | Chtn c + 2 H2O → 3 N Acetyl D glucosamine | unknownCompartment2 | 3.2.1.14 | COBRAProtein614 | -
2-Deoxy-5-keto-D-gluconate 6-phosphate aldolase | 2-Deoxy-5-keto-D-gluconic acid 6-phosphate → Dihydroxyacetone_phosphate + Malonate semialdehyde | cytosol | 4.1.2.29 | COBRAProtein208 | -
alkaline phosphatase | Dihydroxyacetone_phosphate + H2O → Dihydroxyacetone + Phosphate | cytosol | 3.1.3, 3.1.3.1, 3.1.3.2 | COBRAProtein73 | -
Dihydroxyacetone phosphotransferase | Dihydroxyacetone + Phosphoenolpyruvate → Dihydroxyacetone_phosphate + Pyruvate | cytosol | 2.7.1.121 | COBRAProtein172 and COBRAProtein173 and COBRAProtein174 and COBRAProtein14 and COBRAProtein15 | -
Dihydroxyacetone kinase | ATP + Dihydroxyacetone → ADP + Dihydroxyacetone_phosphate + 2 H | cytosol | 2.7.1.29 | COBRAProtein627 | -
inositol 2-dehydrogenase | myo_Inositol + NAD+ → 2-Inosose + H + Nicotinamide adenine dinucleotide reduced | cytosol | 1.1.1.18 | COBRAProtein647 or COBRAProtein647 | -
N-acetyl-D-mannosamine kinase | N-Acetyl-D-mannosamine + ATP → N Acetyl D mannosamine 6 phosphate + ADP + H | cytosol | 2.7.1.60 | COBRAProtein653 | -
N acetylmannosamine 6 phoshpate epimerase | N Acetyl D mannosamine 6 phosphate → N Acetyl D glucosamine 6 phosphate | cytosol | 5.1.3.9 | COBRAProtein74 | -
2,5-diketo-D-gluconate reductase | 2,5-diketo-D-gluconate + H + Nicotinamide adenine dinucleotide phosphate reduced → 2-Dehydro-L-gulonate + NADP+ | cytosol | - | COBRAProtein654 | -
XYLAGLUC | H2O + glucuronoxylan → 4-O-methyl-alpha-D-glucuronate + 14bdxyln | cytosol | - | COBRAProtein685 | -
AGLUCRDASE | H2O + p-nitrophenyl-A-D-glucuronide → H + D-glucopyranuronate + 4-nitrophenol | cytosol | - | COBRAProtein685 | -
EXOLIGXYLASE | H2O + B-D-xyl-14-B-D-xyl-14-B-D-xyl-14-B-D-xyl → 2 B-D-xyl-14-A-xyl | cytosol | - | COBRAProtein685 | -

Genes: COBRAProtein29, COBRAProtein54, COBRAProtein73, COBRAProtein74, COBRAProtein130, COBRAProtein172, COBRAProtein173, COBRAProtein174, COBRAProtein14, COBRAProtein15, COBRAProtein200, COBRAProtein225, COBRAProtein232, COBRAProtein238, COBRAProtein243, COBRAProtein242, COBRAProtein244, COBRAProtein252, COBRAProtein296, COBRAProtein332, COBRAProtein343, COBRAProtein348, COBRAProtein349, COBRAProtein353, COBRAProtein354, COBRAProtein210, COBRAProtein413, COBRAProtein456, COBRAProtein512, COBRAProtein547, COBRAProtein553, COBRAProtein555, COBRAProtein556, COBRAProtein552, COBRAProtein554, COBRAProtein557, COBRAProtein571, COBRAProtein578, COBRAProtein579, COBRAProtein584, COBRAProtein116, COBRAProtein610, COBRAProtein614, COBRAProtein627, COBRAProtein240, COBRAProtein208, COBRAProtein647, COBRAProtein286, COBRAProtein653, COBRAProtein654, COBRAProtein685